Pathway: CTP biosynthesis via de novo pathway
Organism: Actinobacillus succinogenes (strain ATCC 55618 / DSM 22257 / CCUG 43843 / 130Z)

Class: Pyrimidine metabolism

Sub-pathway: UDP from UMP (UMPK route)
Step 1 of 1: Uridylate kinase, gene pyrH (Asuc_0655), UniProt A6VM31, EC 2.7.4.22
  UMP + ATP = UDP + ADP [RHEA:24400]
  Regulation: Allosterically activated by GTP. Inhibited by UTP.
  Location: Cytoplasm
  Evidence for the pathway: by sequence model

Sub-pathway: CTP from UDP
Step 2 of 2: CTP synthase, gene pyrG (Asuc_2052), UniProt A6VR01, EC 6.3.4.2
  UTP + L-glutamine + ATP + H2O = CTP + L-glutamate + ADP + phosphate + 2 H(+) [RHEA:26426]
  L-glutamine + H2O = L-glutamate + NH4(+) [RHEA:15889]
  UTP + NH4(+) + ATP = CTP + ADP + phosphate + 2 H(+) [RHEA:16597]
  Regulation: Allosterically activated by GTP, when glutamine is the substrate; GTP has no effect on the reaction when ammonia is the substrate. The allosteric effector GTP functions by stabilizing the protein conformation that binds the tetrahedral intermediate(s) formed during glutamine hydrolysis. Inhibited by the product CTP, via allosteric rather than competitive inhibition.
  Evidence for the pathway: by sequence model
